Organism: Nitrosomonas eutropha (strain DSM 101675 / C91 / Nm57)

Sub-pathway: dUMP from dCTP (dUTP route)
Step 1 of 2: dCTP deaminase, gene dcd (Neut_1923), UniProt Q0AES7, EC 3.5.4.13
  dCTP + H2O + H(+) = dUTP + NH4(+) [RHEA:22680]
  Function: Catalyzes the deamination of dCTP to dUTP.
  Evidence for the pathway: by sequence model
Step 2 of 2: Deoxyuridine 5'-triphosphate nucleotidohydrolase, gene dut (Neut_0784), UniProt Q0AHX8, EC 3.6.1.23
  dUTP + H2O = dUMP + diphosphate + H(+) [RHEA:10248]
  Cofactors: Mg(2+)
  Evidence for the pathway: by sequence model

Pathway: dUMP biosynthesis (pyrimidine metabolism) in Nitrosomonas eutropha (strain DSM 101675 / C91 / Nm57).
